Pathway figure: Genes of the VEGF-C/VEGFR-3 signaling pathway known to be involved in hereditary lymphedema
Paper: Proteolytic Cleavages in the VEGF Family: Generating Diversity among Angiogenic VEGFs, Essential for the Activation of Lymphangiogenic VEGFs. Jaana Künnapuu, et al. Biology (Basel). 2021 Feb;10(2):167. PMC7926383, F6
Possible Homo sapiens genes, matched automatically to the figure's text: VEGFC, PLG, ADAMTS3, FLT4, FURIN

Caption: Genes of the VEGF-C/VEGFR-3 signaling pathway known to be involved in hereditary lymphedema. Although different components of the signaling pathway can be affected, the largest fraction of cases are caused by mutations in the FLT4 gene, which codes for the VEGF-C receptor VEGFR-3.
